ZFP62: pathway-derived functional interactions
Reactome functional interaction network. Organism: Homo sapiens.

ZFP62 is acted on by [expression control] ZEB1.